Caption: Autophagy affects self-renewal of HSCs, plasma cell survival, IgG secretion, survival of a special type of B cell, B1, and maintenance of memory B cells (not shown). Autophagy affects T cell survival following TCR activation and controls stability of immunologic synapses; it also controls innate immune cell (e.g., macrophage) signaling by suppressing ROS via the removal of depolarized mitochondria and inhibition of IL-1 release that influences, along with the durability of immunologic synapses, polarization of T cells into a Th17 phenotype. Autophagy also affects selection of naive T cell repertoire in the thymus by self antigen processing and presentation and survival and functionality of maturing T cells by trimming mitochondria and ER, thus ensuring Ca2+ homeostasis. Red crescents symbolize the entire autophagy pathway.
Paper: Immunologic manifestations of autophagy. Vojo Deretic, et al. J Clin Invest. 2015 Jan 2;125(1):75-84. PMC4350422, Figure 2
Pathway figure: Immunologic manifestations of autophagy
